Staphyloxanthin biosynthesis in Staphylococcus aureus (strain Mu50 / ATCC 700699)

Class: Carotenoid biosynthesis

Sub-pathway: staphyloxanthin from farnesyl diphosphate
Step 1 of 5: 4,4'-diapophytoene synthase, gene crtM (SAV2562), UniProt Q99R75, EC 2.5.1.96
  2 (2E,6E)-farnesyl diphosphate = 15-cis-4,4'-diapophytoene + 2 diphosphate [RHEA:31547]
  Cofactors: Mg(2+)
  Function: Involved in the biosynthesis of the yellow-orange carotenoid staphyloxanthin, which plays a role in the virulence via its protective function against oxidative stress. Catalyzes the head-to-head condensation of two molecules of farnesyl diphosphate (FPP) into the colorless C(30) carotenoid 4,4'-diapophytoene (dehydrosqualene).
  Evidence for the pathway: by similarity
Step 2 of 5: 4,4'-diapophytoene desaturase (4,4'-diaponeurosporene-forming), gene crtN (SAV2561), UniProt Q99R76, EC 1.3.8.-
  15-cis-4,4'-diapophytoene + 3 FAD + 3 H(+) = all-trans-4,4'-diaponeurosporene + 3 FADH2 [RHEA:42800]
  Function: Involved in the biosynthesis of the yellow-orange carotenoid staphyloxanthin, which plays a role in the virulence via its protective function against oxidative stress. Catalyzes three successive dehydrogenation reactions that lead to the introduction of three double bonds into 4,4'-diapophytoene (dehydrosqualene), with 4,4'-diapophytofluene and 4,4'-diapo-zeta-carotene as intermediates, and 4,4'-diaponeurosporene (the major deep-yellow pigment in staphylococci strains) as the end product.
  Evidence for the pathway: by similarity
Step 3 of 5: 4,4'-diaponeurosporene oxygenase, gene crtP (SAV2564), UniProt Q99R73, EC 1.14.99.-
  all-trans-4,4'-diaponeurosporene + 2 AH2 + 2 O2 = 4,4'-diaponeurosporenal + 2 A + 3 H2O [RHEA:56104] PMID:15850982
  Cofactors: FAD
  Evidence for the pathway: curator inference (PMID:15850982)
Step 4 of 5: 4,4'-diaponeurosporenoate glycosyltransferase, gene crtQ (SAV2563), UniProt Q99R74, EC 2.4.1.-
  Location: Cell membrane; Multi-pass membrane protein
  Function: Catalyzes the glycosylation of 4,4'-diaponeurosporenoate, i.e. the esterification of glucose at the C1'' position with the carboxyl group of 4,4'-diaponeurosporenic acid, to form glycosyl-4,4'-diaponeurosporenoate. This is a step in the biosynthesis of staphyloxanthin, an orange pigment present in most staphylococci strains (By similarity).
Step 5 of 5: Glycosyl-4,4'-diaponeurosporenoate acyltransferase, gene crtO (SAV2565), UniProt Q99R72, EC 2.3.1.-
  Location: Cell membrane; Single-pass membrane protein
  Function: Catalyzes the acylation of glycosyl-4,4'-diaponeurosporenoate, i.e. the esterification of glucose at the C6'' position with the carboxyl group of the C(15) fatty acid 12-methyltetradecanoic acid, to yield staphyloxanthin. This is the last step in the biosynthesis of this orange pigment, present in most staphylococci strains (By similarity).
